# KGD1, alpha-ketoglutarate dehydrogenase KGD1 (Saccharomyces cerevisiae S288c)

Lipid-related gene in the LIPID MAPS Proteome Database (LMP007377). Gene ID 854681. UniProt P20967.

Synonyms: OGD1
EC Number: 1.2.4.2
Catalytic Activity: 2-oxoglutarate + [dihydrolipoyllysine-residue succinyltransferase] lipoyllysine = [dihydrolipoyllysine-residue succinyltransferase] S-succinyldihydrolipoyllysine + CO(2).
Cofactor: Name=thiamine diphosphate; Xref=ChEBI:CHEBI:58937;
Enzyme Regulation: Catabolite repressed.
Function: The 2-oxoglutarate dehydrogenase complex catalyzes the overall conversion of 2-oxoglutarate to succinyl-CoA and CO(2). It contains multiple copies of three enzymatic components: 2- oxoglutarate dehydrogenase (E1), dihydrolipoamide succinyltransferase (E2) and lipoamide dehydrogenase (E3). {ECO:0000269 PubMed:11926067, ECO:0000269 PubMed:2503710, ECO:0000269 PubMed:8299151}.
Similarity: Belongs to the alpha-ketoglutarate dehydrogenase family
Similarity: Belongs to the alpha-ketoglutarate dehydrogenase family. {ECO:0000305}.
Subcellular Location: Mitochondrion matrix. Mitochondrion matrix, mitochondrion nucleoid.
KEGG pathways: Biosynthesis of secondary metabolites; Carbon metabolism; Citrate cycle, second carbon oxidation, 2-oxoglutarate => oxaloacetate; Citrate cycle (TCA cycle); Citrate cycle (TCA cycle, Krebs cycle); Lysine degradation; Metabolic pathways; Tryptophan metabolism
BioCyc pathways: 2-ketoglutarate dehydrogenase complex; Y-YEASTTCA cycle, aerobic respiration
Reactome pathways: Citric acid cycle (TCA cycle); Lysine catabolism; Metabolism; Metabolism of amino acids and derivatives; Pyruvate metabolism and Citric Acid (TCA) cycle; The citric acid (TCA) cycle and respiratory electron transport
GO function: oxoglutarate dehydrogenase (succinyl-transferring) activity (TAS); thiamine pyrophosphate binding (IEA)
GO process: 2-oxoglutarate metabolic process (TAS); tricarboxylic acid cycle (TAS)
GO component: mitochondrial nucleoid (IDA); mitochondrial oxoglutarate dehydrogenase complex (IDA)
Domains: 2-oxoglutarate dehydrogenase E1 component; Dehydrogenase, E1 component; Thiamin diphosphate-binding fold; Transketolase-like, pyrimidine-binding domain